# References for The Toxoplasma Parasitophorous Vacuole Translocon of Exported Proteins (T-TEX) Family (TC 9.A.67)

Marino, N.D., M.W. Panas, M. Franco, T.C. Theisen, A. Naor, S. Rastogi, K.R. Buchholz, H.A. Lorenzi, and J.C. Boothroyd. (2018). Identification of a novel protein complex essential for effector translocation across the parasitophorous vacuole membrane of Toxoplasma gondii. PLoS Pathog 14: e1006828.